Relations of Homo sapiens SNORD49B in Comparative Toxicogenomics Database, through Pathway Commons

SNORD49B is affected by (-)-epigallocatechin 3-gallate [PMID 22079256]; perfluorooctanoic acid [PMID 32588087]; potassium chromate [PMID 22079256].